Causal activity model. Organism: Homo sapiens.

1. hormone activity, enabled by PTHLH [direct assay: PMID 19674967]
   input: PTH1R [PMID 35932760]
   occurs in: extracellular region [PMID 3616618]
   part of: negative regulation of chondrocyte hypertrophy [GO_REF:0000024]
   directly positively regulates (+) step 2 (PTH1R G protein-coupled receptor activity) [direct assay: PMID 35932760]
2. G protein-coupled receptor activity, enabled by PTH1R [direct assay: PMID 35932760]
   input: GNAS [PMID 35932760]
   occurs in: plasma membrane (part of chondrocyte) [PMID 19674967]
   part of: negative regulation of chondrocyte hypertrophy [PMID 19704004]
   directly positively regulates (+) step 3 (GNAS G protein activity) [direct assay: PMID 37963465]
3. G protein activity, enabled by GNAS [direct assay: PMID 17110384]
   occurs in: cytoplasmic side of plasma membrane (part of chondrocyte) [PMID 12135370]
   part of: negative regulation of chondrocyte hypertrophy [PMID 19704004]
   indirectly positively regulates (+) step 4 (PPP2CA protein serine/threonine phosphatase activity) [direct assay: PMID 17110384]
4. protein serine/threonine phosphatase activity, enabled by PPP2CA [direct assay: PMID 25438055]
   input: HDAC4 [GO_REF:0000024]
   occurs in: cytoplasm (part of chondrocyte) [PMID 39032490]
   part of: negative regulation of chondrocyte hypertrophy [GO_REF:0000024]
   directly positively regulates (+) step 5 (HDAC4 transcription corepressor activity) [direct assay: PMID 25438055]
5. transcription corepressor activity, enabled by HDAC4 [sequence similarity: GO_REF:0000024]
   occurs in: nucleus (part of chondrocyte) [PMID 10869435]
   part of: negative regulation of chondrocyte hypertrophy [GO_REF:0000024]
   directly negatively regulates (-) step 6 (MEF2C DNA-binding transcription activator activity, RNA polymerase II-specific) [sequence similarity: GO_REF:0000024]
6. DNA-binding transcription activator activity, RNA polymerase II-specific, enabled by MEF2C [direct assay: PMID 15486975]
   occurs in: nucleus (part of chondrocyte) [PMID 11744164]
   part of: positive regulation of chondrocyte hypertrophy [GO_REF:0000024]
   indirectly positively regulates (+) step 7 (COL10A1 extracellular matrix structural constituent) [direct assay: PMID 15486975]
7. extracellular matrix structural constituent, enabled by COL10A1 [sequence similarity: GO_REF:0000024]
   occurs in: extracellular matrix [PMID 17876790]
   part of: chondrocyte hypertrophy [PMID 19704004]

Gene products: COL10A1, GNAS, HDAC4, MEF2C, PPP2CA, PTH1R, PTHLH

Model: PTHrP-PTH1R signalling in negative regulation of chondrocyte differentiation (Human).